MNXR103840: RE3234

Reaction: 3-oxo-(15Z)-tetracosenoyl-CoA + H(+) + NADPH = 3(S)-hydroxy-cis-15-tetracosaenoyl-CoA + NADP(+)
Mass and charge balanced.
Compounds:
- 3-oxo-(15Z)-tetracosenoyl-CoA (MNXM145943; chebi:74071), C45H74N7O18P3S, charge -4, SMILES CCCCCCCC/C=C\CCCCCCCCCCCC(=O)CC(=O)SCCNC(=O)CCNC(=O)[C@H](O)C(C)(C)COP(=O)([O-])OP(=O)([O-])OC[C@H]1O[C@@H](N2C=NC3=C2N=CN=C3N)[C@H](O)[C@@H]1OP(=O)([O-])[O-]
- H(+) (MNXM1; mnx:PROTON), H, charge 1, SMILES [H+]
- NADPH (MNXM738702; chebi:57783), C21H26N7O17P3, charge -4, SMILES NC(=O)C1=CN([C@@H]2O[C@H](COP(=O)([O-])OP(=O)([O-])OC[C@H]3O[C@@H](N4C=NC5=C4N=CN=C5N)[C@H](OP(=O)([O-])[O-])[C@@H]3O)[C@@H](O)[C@H]2O)C=CC1
- 3(S)-hydroxy-cis-15-tetracosaenoyl-CoA (MNXM163174; biggM:CE5157), C45H76N7O18P3S, charge -4, SMILES CCCCCCCCC=CCCCCCCCCCCCC(O)CC(=O)SCCNC(=O)CCNC(=O)C(O)C(C)(C)COP(=O)([O-])OP(=O)([O-])OCC1O[C@H](N2C=NC3=C2N=CN=C3N)C(O)C1OP(=O)([O-])[O-]
- NADP(+) (MNXM5; chebi:58349), C21H25N7O17P3, charge -3, SMILES NC(=O)C1=CC=C[N+]([C@@H]2O[C@H](COP(=O)([O-])OP(=O)([O-])OC[C@H]3O[C@@H](N4C=NC5=C4N=CN=C5N)[C@H](OP(=O)([O-])[O-])[C@@H]3O)[C@@H](O)[C@H]2O)=C1

The same reaction in each source database:
- BiGG RE3234C (RE3234): Nicotinamide adenine dinucleotide phosphate + 3(S)-hydroxy-cis-15-tetracosaenoyl-CoA = H+ + Nicotinamide adenine dinucleotide phosphate - reduced + 3-oxo-cis-15-tetracosaenoyl-CoA
- BiGG RE3234R (RE3234): Nicotinamide adenine dinucleotide phosphate + 3(S)-hydroxy-cis-15-tetracosaenoyl-CoA = H+ + Nicotinamide adenine dinucleotide phosphate - reduced + 3-oxo-cis-15-tetracosaenoyl-CoA
- VMH RE3234C: h + Nicotinamide adenine dinucleotide phosphate - reduced + 3-oxo-cis-15-tetracosaenoyl-CoA => Nicotinamide adenine dinucleotide phosphate + 3(S)-hydroxy-cis-15-tetracosaenoyl-CoA
- VMH RE3234R: h + Nicotinamide adenine dinucleotide phosphate - reduced + 3-oxo-cis-15-tetracosaenoyl-CoA => Nicotinamide adenine dinucleotide phosphate + 3(S)-hydroxy-cis-15-tetracosaenoyl-CoA
